Smallbone2013 - Yeast metabolic model with modular rate law (BioModels BIOMD0000000472): Propanoate metabolism
Organism: Saccharomyces cerevisiae S288C
1 reaction.
The model assigns no subsystems; reactions are grouped by the KEGG pathway of their KEGG reaction, so a group may be only a fragment of its pathway.

- acetyl-CoA + ATP + bicarbonate <-> ADP + malonyl-CoA + phosphate in the cell. acetyl-Coa carboxylase, no gene assigned.